TIMP2
Organism: Homo sapiens
Identifier: P16035
Protein name: Metalloproteinase inhibitor 2

Regulation collected from pathway and interaction resources:
- GNRHR (Gonadotropin-releasing hormone receptor) activates TIMP2 [SPIKE; PMID 17201186]
- NFYA+NFYB+NFYC complex activates TIMP2 [SPIKE; PMID 10764764]
- SRC (Proto-oncogene tyrosine-protein kinase Src) acts on TIMP2 [PhosphoSite; PMID 30227959]
- Signalling regulators without a cited paper, each activates TIMP2: MAPK1, TLCD3A [Wang]
- Signalling regulators without a cited paper, each inhibits TIMP2: RECK [Wang]
- SP1 (Transcription factor Sp1) induces transcription of TIMP2 [ExTRI, RegNetwork, TRED, TRRUST, DoRothEA confidence A; PMID 10764764, 15691353, 16275157]
- AR (Androgen receptor) regulates transcription of TIMP2 [HTRIdb; PMID 20610535]
- DNMT3A (DNA (cytosine-5)-methyltransferase 3A) represses transcription of TIMP2 [ExTRI, SIGNOR; PMID 19786833]
- EGR1 (Early growth response protein 1) induces transcription of TIMP2 [GEREDB, PAZAR, RegNetwork, TRED, DoRothEA confidence A; PMID 12571843]
- ETV4 (ETS translocation variant 4) induces transcription of TIMP2 [RegNetwork, TRED, TRRUST, DoRothEA confidence A; PMID 8810321]
- HIF1A (Hypoxia-inducible factor 1-alpha) induces transcription of TIMP2 [TRRUST, DoRothEA confidence D; PMID 17332917]
- JUN (Transcription factor Jun) induces transcription of TIMP2 [ReMap, RegNetwork, TRED, TRRUST, DoRothEA confidence A; PMID 8810321]
- NR4A1 (Nuclear receptor subfamily 4immunitygroup A member 1) induces transcription of TIMP2 [TRRUST, DoRothEA confidence D; PMID 22551568]
- PTTG1 (Securin) represses transcription of TIMP2 [TRRUST; PMID 19351864]
- SP3 (Transcription factor Sp3) induces transcription of TIMP2 [RegNetwork, TRED, TRRUST, DoRothEA confidence A; PMID 10764764]
- TFAP2A (Transcription factor AP-2-alpha) induces transcription of TIMP2 [RegNetwork, TRED, TRRUST, DoRothEA confidence A; PMID 8810321]
- Transcription factors without a cited paper, each regulates transcription of TIMP2: CEBPA [PAZAR, RegNetwork, TRED, DoRothEA confidence A]
- hsa-miR-106a targets the mRNA of TIMP2 [miRTarBase; PMID 24440352, 24444603, 24704830]
- hsa-miR-222-3p targets the mRNA of TIMP2 [miRTarBase, ncRDeathDB; PMID 32116235, 25731730]
- hsa-miR-149* targets the mRNA of TIMP2 [miRTarBase; PMID 34798882]
- hsa-miR-200c targets the mRNA of TIMP2 [miRTarBase; PMID 22685266]
- hsa-miR-221 targets the mRNA of TIMP2 [ncRDeathDB; PMID 25731730]
- hsa-miR-221* targets the mRNA of TIMP2 [ncRDeathDB; PMID 25731730]
- hsa-miR-222-5p targets the mRNA of TIMP2 [ncRDeathDB; PMID 25731730]
- hsa-miR-429 targets the mRNA of TIMP2 [miRTarBase; PMID 24866238]
- hsa-miR-483-5p targets the mRNA of TIMP2 [miRTarBase; PMID 35300408]
- hsa-miR-519c targets the mRNA of TIMP2 [miRTarBase; PMID 22262409]
- hsa-miR-519d-3p targets the mRNA of TIMP2 [miRTarBase, ncRDeathDB; PMID 22262409]
- hsa-miR-519d-5p targets the mRNA of TIMP2 [ncRDeathDB; PMID 22262409]
- Phosphorylation at Tyr62 by SRC [PhosphoSite]
- Phosphorylation at Tyr90 by SRC [PhosphoSite]
- Phosphorylation at Tyr165 by SRC [PhosphoSite]
- Binding partners, no direction known: MMP14 [HINT, HPRD, Lit-BM-17, SPIKE; PMID 19010413, 24112707, 33961781, 8804434, 9422789, 9724659, 12475252]

Intercellular roles and location: ecm regulator, extracellular, intracellular, secreted, secreted peptidase inhibitor